Nasal Administration of bFGF-Loaded Nanoliposomes Attenuates Neuronal Injury and Cognitive Deficits in Mice with Vascular Dementia Induced by Repeated Cerebral Ischemia‒Reperfusion
Nasal Administration of bFGF-Loaded Nanoliposomes Attenuates Neuronal Injury and Cognitive Deficits in Mice with Vascular Dementia Induced by Repeated Cerebral Ischemia‒Reperfusion. Ming Zhang, et al. Int J Nanomedicine. 2024;19(NA). PMC10873211, F9

Molecular mechanisms of the bFGF reversal of neuronal apoptosis in VD mice through the regulation of the concentrations of apoptosis-related proteins and the activation of the PI3K/AKT/Nrf2 signalling pathway to inhibit oxidative stress

Automatic matches of the figure's words to Homo sapiens gene names (unchecked): BAX, KEAP1, NQO1
